Pathway figure: Proteins encoded by multigene family genes (MGFs) involved in the type I IFNs signaling pathway
Paper: The Multigene Family Genes-Encoded Proteins of African Swine Fever Virus: Roles in Evolution, Cell Tropism, Immune Evasion, and Pathogenesis. Ruojia Huang, et al. Viruses. 2025 Jun;17(6). PMC12197721, F2
Text mining of the figure suggests these Homo sapiens genes: IFNAR1, IFNAR2, JAK1, TYK2, CGAS, MAVS, STAT1, STAT2, IRF9, TBK1, IRF3, IRF7

Caption: The proteins encoded by multigene family genes (MGFs) involved in the type I IFNs signaling pathway. The pink box indicates the MGFs-encoded proteins
